Target: DLX5
Organism: Homo sapiens
Identifier: P56178
Protein name: Homeobox protein DLX-5

Regulation collected from pathway and interaction resources:
1. AKT1 (RAC-alpha serine/threonine-protein kinase) activates DLX5 [SIGNOR; PMID 21619873, 22298955]
2. MSX2 (Homeobox protein MSX-2) inhibits DLX5 [HPRD, SIGNOR, SPIKE; PMID 9111364, 16189514]
3. MAPK14 (Mitogen-activated protein kinase 14) activates DLX5 [SIGNOR, iPTMnet; PMID 18056716]
4. MSX1 (Homeobox protein MSX-1) inhibits DLX5 [SIGNOR; PMID 9111364]
5. SIX1 (Homeobox protein SIX1) inhibits DLX5 [SPIKE; PMID 14695375]
6. WNT1 (Proto-oncogene Wnt-1) activates DLX5 [SPIKE; PMID 18495817]
7. Signalling regulators without a cited paper, each activates DLX5: TP63 [Wang]
8. ASCL1 (Achaete-scute homolog 1) induces transcription of DLX5 [Pavlidis2021; PMID 24682237]
9. EGR4 (Early growth response protein 4) induces transcription of DLX5 [Pavlidis2021; PMID 25411851]
10. MECP2 (Methyl-CpG-binding protein 2) represses transcription of DLX5 [SIGNOR, TRRUST, DoRothEA confidence D; PMID 19195802]
11. MEF2C (Myocyte-specific enhancer factor 2C) induces transcription of DLX5 [GEREDB, Pavlidis2021; PMID 17420000]
12. POU5F1 (POU domain, class 5, transcription factor 1) represses transcription of DLX5 [NTNU.Curated, SIGNOR, TRRUST, DoRothEA confidence D; PMID 17068183]
13. TBX22 (T-box transcription factor TBX22) represses transcription of DLX5 [SIGNOR; PMID 20033915]
14. hsa-miR-203a-3p targets the mRNA of DLX5 [miRTarBase; PMID 21159887, 28025541]
15. hsa-miR-135a targets the mRNA of DLX5 [miRTarBase; PMID 38760791]
16. hsa-miR-141-3p targets the mRNA of DLX5 [miR2Disease, miRTarBase; PMID 19454767]
17. hsa-miR-200a-3p targets the mRNA of DLX5 [miR2Disease, miRTarBase; PMID 19454767]
18. Phosphorylation at Ser34 by MAPK14 [SIGNOR; PMID 18056716]
19. Binding partners, no direction known: MAGED1 [HPRD, SPIKE; PMID 11084035, 16713569]; SPEN [HPRD, SPIKE; PMID 10451362, 16713569]

Intercellular roles and location: intracellular